MNXR100930: K+-Cl- cotransport

Reaction: chloride [side 1] + K(+) [side 1] = chloride [side 2] + K(+) [side 2]
Mass and charge balanced. Transport between compartments.
Compounds:
- chloride (MNXM735978; chebi:17996), Cl, charge -1, SMILES [Cl-]
- K(+) (MNXM95; chebi:29103), K, charge 1, SMILES [K+]

The same reaction in each source database:
- BiGG KCCt (K+-Cl- cotransport): Chloride [cytosol] + Potassium [cytosol] = Chloride [extracellular] + Potassium [extracellular]
- Rhea 72427: K(+)(in) + chloride(in) = K(+)(out) + chloride(out)
- VMH KCCt: potassium [extracellular] + Chloride [extracellular] => potassium [cytosol] + Chloride [cytosol]
